LMAN2L
Organism: Homo sapiens
Identifier: Q9H0V9
Protein name: VIP36-like protein

Regulation collected from pathway and interaction resources:
- FOXP3 (Forkhead box protein P3) regulates transcription of LMAN2L [HTRIdb; PMID 20554955]
- NR1I2 (Nuclear receptor subfamily 1 group I member 2) induces transcription of LMAN2L [HTRI, HTRIdb, DoRothEA confidence D; PMID 19129222]
- RBPJ (Recombining binding protein suppressor of hairless) represses transcription of LMAN2L [TFactS; PMID 15979417]

Intercellular roles and location: cell surface, intracellular, plasma membrane transmembrane, transmembrane, transmembrane predicted